Phosphorylated-beta-phosphoglucomutase (cpd36763) in ModelSEED biochemistry

formula C4H5NO6PR2, charge -1; SMILES *[NH2+][C@@H](CC(=O)OP(=O)([O-])[O-])C(*)=O

Synonyms: a phosphorylated beta-phosphoglucomutase

MetaCyc Phosphorylated-beta-phosphoglucomutase

Formed in:
- H+ + beta-glucose-1,6-diphosphate + Protein-L-Aspartates <=> beta-D-Glucose 6-phosphate + Phosphorylated-beta-phosphoglucomutase (rxn41330)
Consumed in:
- beta-D-Glucose 1-phosphate + Phosphorylated-beta-phosphoglucomutase <=> H+ + beta-glucose-1,6-diphosphate + Protein-L-Aspartates (rxn42589)